Molecular Link Between TDP-43, Endogenous Retroviruses and Inflammatory Neurodegeneration in Amyotrophic Lateral Sclerosis: a Potential Target for Triumeq, an Antiretroviral Therapy
The Molecular Link Between TDP-43, Endogenous Retroviruses and Inflammatory Neurodegeneration in Amyotrophic Lateral Sclerosis: a Potential Target for Triumeq, an Antiretroviral Therapy. Megan Dubowsky, et al. Mol Neurobiol. 2023;60(11):6330-6345. PMC10533598, F2

Depiction of the proposed interactions of HERV-K, TDP-43 and inflammatory mediators in the process of neurodegeneration in ALS. A Astrocytes and Microglia release pro-inflammatory cytokines that can induce TDP-43 cytoplasmic mislocalisation in neurons. B Mislocalisation of TDP-43 to the cytoplasm de-represses HERV-K transcription which leads to the production of HERV-K RNA. The HERV-K mRNA is translated into HERV-K proteins including Gag, envelope (env) and the reverse transcriptase enzyme (RT) from the pol gene. The RT enzyme acts to reverse transcribe the HERV-K into double-stranded DNA (dsDNA). Cytoplasmic dsDNA is a danger signal that is recognised by and activates the cGAS/STING pathway that subsequently activates TBK1 resulting in phosphorylation of IRF3, IRF7 and release of NF-κB from the cytoplasm. These transcription factors move to the nucleus and subsequently induce transcription of mRNA for multiple inflammatory factors and interferons. Additionally, NF-κB can further drive HERV-K transcription. C Triumeq contains two RT inhibitors which could act on inhibiting the reverse transcription of HERV-K RNA into dsDNA to prevent the activation of cGAS/STING pathway. D This would be predicted to reduce the release of inflammatory mediators and prevent the spread of toxicity between neurons. IRF3/7, interferon regulatory factors 3 and 7; NF-κB, nuclear factor kappa-light-chain-enhancer of activated B cells; TNF-α, tumour necrosis factor alpha; TGF-β1, transforming growth factor β1; NO, nitric oxide; P, phosphorylation; TBK1, tank binding kinase 1; IL-6, interleukin 6; T, Triumeq. Image made in BioRender
